EC 3.1.1.81: quorum-quenching N-acyl-homoserine lactonase (BRENDA) (part 5 of 7)

Sakr, M.M.; Aboshanab, K.M.; Elkhatib, W.F.; Yassien, M.A.; Hassouna, N.A. Overexpressed recombinant quorum quenching lactonase reduces the virulence, motility and biofilm formation of multidrug-resistant Pseudomonas aeruginosa clinical isolates (2018), Appl. Microbiol. Biotechnol., 102, 10613-10622 .
Organisms: Bacillus mycoides
Protein: ahl-1 (R4UZR2) (isolate-P65)
Molecular weight: 28000 Da (recombinant His-tagged protein)
Cloning: cloned and expressed as a soluble N-terminal His-tagged protein in Escherichia coli BL21 (DE3) under the control of T7 promoter
Application: drug development (Ahl-1 lactonase is considered a promising therapeutic agent to inhibit Pseudomonas aeruginosa pathogenicity with no fear of emergence of resistance); pharmacology (Ahl-1 lactonase is considered a promising therapeutic agent to inhibit Pseudomonas aeruginosa pathogenicity with no fear of emergence of resistance)
Names used: ahl-1

Kyeong, H.; Kim, J.; Kim, H. Design of N-acyl homoserine lactonase with high substrate specificity by a rational approach (2015), Appl. Microbiol. Biotechnol., 99, 4735-4742 .
Organisms: Bacillus thuringiensis serovar kurstaki, Bacillus thuringiensis serovar kurstaki HD-263
Protein: aiiA (P0CJ63) [Bacillus thuringiensis serovar kurstaki, Bacillus thuringiensis serovar kurstaki HD-263]
Substrates and products: N-butyryl-L-homoserine lactone + H2O -> N-butyryl-L-homoserine (the kcat/Km of wild-type enzyme for N-decanoyl-L-homoserine lactone is about 50fold higher than that for N-butyryl-L-homoserine lactone. The triple mutant (F64W/V69W/A206F) shows a 100fold shifted preference for N-butyryl-L-homoserine lactone) [Bacillus thuringiensis serovar kurstaki, Bacillus thuringiensis serovar kurstaki HD-263]; N-decanoyl-L-homoserine lactone + H2O -> N-decanoyl-L-homoserine (the kcat/Km of wild-type enzyme for N-decanoyl-L-homoserine lactone is about 50fold higher than that for N-butyryl-L-homoserine lactone. The triple mutant (F64W/V69W/A206F) shows a 100fold shifted preference for N-butyryl-L-homoserine lactone) [Bacillus thuringiensis serovar kurstaki, Bacillus thuringiensis serovar kurstaki HD-263]
KM: 0.0147 mM for N-decanoyl-L-homoserine lactone (pH and temperature not specified in the publication, mutant enzyme A206V) [Bacillus thuringiensis serovar kurstaki]; 0.0614 mM for N-decanoyl-L-homoserine lactone (pH and temperature not specified in the publication, mutant enzyme A206L) [Bacillus thuringiensis serovar kurstaki]; 0.094 mM for N-decanoyl-L-homoserine lactone (pH and temperature not specified in the publication, mutant enzyme V69L) [Bacillus thuringiensis serovar kurstaki]; 0.111 mM for N-decanoyl-L-homoserine lactone (pH and temperature not specified in the publication, mutant enzyme F64W/V69W) [Bacillus thuringiensis serovar kurstaki]; 0.127 mM for N-decanoyl-L-homoserine lactone (pH and temperature not specified in the publication, mutant enzyme V69W/A206F) [Bacillus thuringiensis serovar kurstaki]; 0.14 mM for N-decanoyl-L-homoserine lactone (pH and temperature not specified in the publication, mutant enzyme A206W) [Bacillus thuringiensis serovar kurstaki]; 0.169 mM for N-decanoyl-L-homoserine lactone (pH and temperature not specified in the publication, mutant enzyme A206F) [Bacillus thuringiensis serovar kurstaki]; 0.195 mM for N-decanoyl-L-homoserine lactone (pH and temperature not specified in the publication, mutant enzyme V69W) [Bacillus thuringiensis serovar kurstaki]; 0.206 mM for N-decanoyl-L-homoserine lactone (pH and temperature not specified in the publication, mutant enzyme V69F) [Bacillus thuringiensis serovar kurstaki]; 0.208 mM for N-decanoyl-L-homoserine lactone (pH and temperature not specified in the publication, mutant enzyme F64A) [Bacillus thuringiensis serovar kurstaki]; 0.218 mM for N-decanoyl-L-homoserine lactone (pH and temperature not specified in the publication, mutant enzyme V69I) [Bacillus thuringiensis serovar kurstaki]; 0.224 mM for N-decanoyl-L-homoserine lactone (pH and temperature not specified in the publication, mutant enzyme F64W/A206F) [Bacillus thuringiensis serovar kurstaki]; 0.23 mM for N-decanoyl-L-homoserine lactone (pH and temperature not specified in the publication, mutant enzyme F64W) [Bacillus thuringiensis serovar kurstaki]; 0.315 mM for N-decanoyl-L-homoserine lactone (pH and temperature not specified in the publication, mutant enzyme A206I) [Bacillus thuringiensis serovar kurstaki]; 0.358 mM for N-decanoyl-L-homoserine lactone (pH and temperature not specified in the publication, mutant enzyme V69A) [Bacillus thuringiensis serovar kurstaki]; 0.385 mM for N-decanoyl-L-homoserine lactone (pH and temperature not specified in the publication, mutant enzyme F64L) [Bacillus thuringiensis serovar kurstaki]; 0.419 mM for N-decanoyl-L-homoserine lactone (pH and temperature not specified in the publication, mutant enzyme F64W/V69W/A206F) [Bacillus thuringiensis serovar kurstaki]; 0.424 mM for N-decanoyl-L-homoserine lactone (pH and temperature not specified in the publication, wild-type enzyme) [Bacillus thuringiensis serovar kurstaki]; 1.3 mM for N-butyryl-L-homoserine lactone (pH and temperature not specified in the publication, mutant enzyme F64W/V69W/A206F) [Bacillus thuringiensis serovar kurstaki]; 2.8 mM for N-butyryl-L-homoserine lactone (pH and temperature not specified in the publication, mutant enzyme F64W/A206F) [Bacillus thuringiensis serovar kurstaki]; 4.9 mM for N-butyryl-L-homoserine lactone (pH and temperature not specified in the publication, mutant enzyme F64W/V69W) [Bacillus thuringiensis serovar kurstaki]; 5.42 mM for N-butyryl-L-homoserine lactone (pH and temperature not specified in the publication, mutant enzyme V69F) [Bacillus thuringiensis serovar kurstaki]; 6.1 mM for N-butyryl-L-homoserine lactone (pH and temperature not specified in the publication, mutant enzyme V69W/A206F) [Bacillus thuringiensis serovar kurstaki]; 6.42 mM for N-butyryl-L-homoserine lactone (pH and temperature not specified in the publication, mutant enzyme V69W) [Bacillus thuringiensis serovar kurstaki]; 7.1 mM for N-butyryl-L-homoserine lactone (pH and temperature not specified in the publication, mutant enzyme F64A) [Bacillus thuringiensis serovar kurstaki]
KM: 8.7 mM for N-butyryl-L-homoserine lactone (pH and temperature not specified in the publication, mutant enzyme A206W) [Bacillus thuringiensis serovar kurstaki]; 8.88 mM for N-butyryl-L-homoserine lactone (pH and temperature not specified in the publication, mutant enzyme A206V) [Bacillus thuringiensis serovar kurstaki]; 11.7 mM for N-butyryl-L-homoserine lactone (pH and temperature not specified in the publication, mutant enzyme A206L) [Bacillus thuringiensis serovar kurstaki]; 12.6 mM for N-butyryl-L-homoserine lactone (pH and temperature not specified in the publication, mutant enzyme A206F) [Bacillus thuringiensis serovar kurstaki]; 13 mM for N-butyryl-L-homoserine lactone (pH and temperature not specified in the publication, mutant enzyme V69I) [Bacillus thuringiensis serovar kurstaki]; 13.4 mM for N-butyryl-L-homoserine lactone (pH and temperature not specified in the publication, mutant enzyme V69L) [Bacillus thuringiensis serovar kurstaki]; 14.3 mM for N-butyryl-L-homoserine lactone (pH and temperature not specified in the publication, mutant enzyme V69A) [Bacillus thuringiensis serovar kurstaki]; 16.1 mM for N-butyryl-L-homoserine lactone (pH and temperature not specified in the publication, mutant enzyme F64W) [Bacillus thuringiensis serovar kurstaki]; 27.3 mM for N-butyryl-L-homoserine lactone (pH and temperature not specified in the publication, mutant enzyme A206I) [Bacillus thuringiensis serovar kurstaki]; 27.5 mM for N-butyryl-L-homoserine lactone (pH and temperature not specified in the publication, wild-type enzyme) [Bacillus thuringiensis serovar kurstaki]; 39.5 mM for N-butyryl-L-homoserine lactone (pH and temperature not specified in the publication, mutant enzyme F64L) [Bacillus thuringiensis serovar kurstaki]
kcat: 0.57 s-1 for N-butyryl-L-homoserine lactone (pH and temperature not specified in the publication, mutant enzyme F64A) [Bacillus thuringiensis serovar kurstaki]; 1.05 s-1 for N-decanoyl-L-homoserine lactone (pH and temperature not specified in the publication, mutant enzyme A206V) [Bacillus thuringiensis serovar kurstaki]; 1.07 s-1 for N-butyryl-L-homoserine lactone (pH and temperature not specified in the publication, mutant enzyme A206V) [Bacillus thuringiensis serovar kurstaki]; 2.98 s-1 for N-decanoyl-L-homoserine lactone (pH and temperature not specified in the publication, mutant enzyme F64A) [Bacillus thuringiensis serovar kurstaki]; 3.06 s-1 for N-butyryl-L-homoserine lactone (pH and temperature not specified in the publication, mutant enzyme A206I) [Bacillus thuringiensis serovar kurstaki]; 4.16 s-1 for N-decanoyl-L-homoserine lactone (pH and temperature not specified in the publication, mutant enzyme A206I) [Bacillus thuringiensis serovar kurstaki]; 7.41 s-1 for N-decanoyl-L-homoserine lactone (pH and temperature not specified in the publication, mutant enzyme F64W) [Bacillus thuringiensis serovar kurstaki]; 7.83 s-1 for N-decanoyl-L-homoserine lactone (pH and temperature not specified in the publication, mutant enzyme F64W/V69W) [Bacillus thuringiensis serovar kurstaki]; 8.63 s-1 for N-decanoyl-L-homoserine lactone (pH and temperature not specified in the publication, mutant enzyme A206L) [Bacillus thuringiensis serovar kurstaki]; 8.72 s-1 for N-decanoyl-L-homoserine lactone (pH and temperature not specified in the publication, mutant enzyme F64W/V69W/A206F) [Bacillus thuringiensis serovar kurstaki]; 12.5 s-1 for N-decanoyl-L-homoserine lactone (pH and temperature not specified in the publication, mutant enzyme V69L) [Bacillus thuringiensis serovar kurstaki]; 14.6 s-1 for N-butyryl-L-homoserine lactone (pH and temperature not specified in the publication, mutant enzyme A206L) [Bacillus thuringiensis serovar kurstaki]; 16.4 s-1 for N-decanoyl-L-homoserine lactone (pH and temperature not specified in the publication, mutant enzyme V69W/A206F) [Bacillus thuringiensis serovar kurstaki]; 19.9 s-1 for N-decanoyl-L-homoserine lactone (pH and temperature not specified in the publication, mutant enzyme V69F) [Bacillus thuringiensis serovar kurstaki]; 21.1 s-1 for N-decanoyl-L-homoserine lactone (pH and temperature not specified in the publication, mutant enzyme F64W/A206F) [Bacillus thuringiensis serovar kurstaki]; 25.9 s-1 for N-decanoyl-L-homoserine lactone (pH and temperature not specified in the publication, mutant enzyme V69W) [Bacillus thuringiensis serovar kurstaki]; 27.3 s-1 for N-decanoyl-L-homoserine lactone (pH and temperature not specified in the publication, mutant enzyme V69I) [Bacillus thuringiensis serovar kurstaki]; 29 s-1 for N-decanoyl-L-homoserine lactone (pH and temperature not specified in the publication, mutant enzyme F64L) [Bacillus thuringiensis serovar kurstaki]; 38.5 s-1 for N-decanoyl-L-homoserine lactone (pH and temperature not specified in the publication, mutant enzyme A206W) [Bacillus thuringiensis serovar kurstaki]; 40.2 s-1 for N-butyryl-L-homoserine lactone (pH and temperature not specified in the publication, mutant enzyme V69F) [Bacillus thuringiensis serovar kurstaki]; 42 s-1 for N-decanoyl-L-homoserine lactone (pH and temperature not specified in the publication, mutant enzyme A206F) [Bacillus thuringiensis serovar kurstaki]; 51.7 s-1 for N-butyryl-L-homoserine lactone (pH and temperature not specified in the publication, mutant enzyme A206W) [Bacillus thuringiensis serovar kurstaki]; 59.1 s-1 for N-butyryl-L-homoserine lactone (pH and temperature not specified in the publication, mutant enzyme F64L) [Bacillus thuringiensis serovar kurstaki]; 59.4 s-1 for N-butyryl-L-homoserine lactone (pH and temperature not specified in the publication, mutant enzyme F64W/V69W/A206F) [Bacillus thuringiensis serovar kurstaki]; 61.5 s-1 for N-butyryl-L-homoserine lactone (pH and temperature not specified in the publication, mutant enzyme F64W/A206F) [Bacillus thuringiensis serovar kurstaki]
kcat: 69.3 s-1 for N-butyryl-L-homoserine lactone (pH and temperature not specified in the publication, mutant enzyme V69I) [Bacillus thuringiensis serovar kurstaki]; 75 s-1 for N-decanoyl-L-homoserine lactone (pH and temperature not specified in the publication, mutant enzyme V69A) [Bacillus thuringiensis serovar kurstaki]; 89 s-1 for N-decanoyl-L-homoserine lactone (pH and temperature not specified in the publication, wild-type enzyme) [Bacillus thuringiensis serovar kurstaki]; 93.2 s-1 for N-butyryl-L-homoserine lactone (pH and temperature not specified in the publication, mutant enzyme V69A) [Bacillus thuringiensis serovar kurstaki]; 104 s-1 for N-butyryl-L-homoserine lactone (pH and temperature not specified in the publication, mutant enzyme A206F) [Bacillus thuringiensis serovar kurstaki]; 121 s-1 for N-butyryl-L-homoserine lactone (pH and temperature not specified in the publication, wild-type enzyme) [Bacillus thuringiensis serovar kurstaki]; 138 s-1 for N-butyryl-L-homoserine lactone (pH and temperature not specified in the publication, mutant enzyme V69L) [Bacillus thuringiensis serovar kurstaki]; 159 s-1 for N-butyryl-L-homoserine lactone (pH and temperature not specified in the publication, mutant enzyme F64W) [Bacillus thuringiensis serovar kurstaki]; 174 s-1 for N-butyryl-L-homoserine lactone (pH and temperature not specified in the publication, mutant enzyme V69W) [Bacillus thuringiensis serovar kurstaki]; 192 s-1 for N-butyryl-L-homoserine lactone (pH and temperature not specified in the publication, mutant enzyme V69W/A206F) [Bacillus thuringiensis serovar kurstaki]; 236 s-1 for N-butyryl-L-homoserine lactone (pH and temperature not specified in the publication, mutant enzyme F64W/V69W) [Bacillus thuringiensis serovar kurstaki]
kcat/KM: 0.0809 mM-1 s-1 for N-butyryl-L-homoserine lactone (pH and temperature not specified in the publication, mutant enzyme F64A) [Bacillus thuringiensis serovar kurstaki]; 0.112 mM-1 s-1 for N-butyryl-L-homoserine lactone (pH and temperature not specified in the publication, mutant enzyme A206I) [Bacillus thuringiensis serovar kurstaki]; 0.121 mM-1 s-1 for N-butyryl-L-homoserine lactone (pH and temperature not specified in the publication, mutant enzyme A206V) [Bacillus thuringiensis serovar kurstaki]; 1.25 mM-1 s-1 for N-butyryl-L-homoserine lactone (pH and temperature not specified in the publication, mutant enzyme A206L) [Bacillus thuringiensis serovar kurstaki]; 1.5 mM-1 s-1 for N-butyryl-L-homoserine lactone (pH and temperature not specified in the publication, mutant enzyme F64L) [Bacillus thuringiensis serovar kurstaki]; 4.38 mM-1 s-1 for N-butyryl-L-homoserine lactone (pH and temperature not specified in the publication, wild-type enzyme) [Bacillus thuringiensis serovar kurstaki]; 5.33 mM-1 s-1 for N-butyryl-L-homoserine lactone (pH and temperature not specified in the publication, mutant enzyme V69I) [Bacillus thuringiensis serovar kurstaki]; 5.94 mM-1 s-1 for N-butyryl-L-homoserine lactone (pH and temperature not specified in the publication, mutant enzyme A206W) [Bacillus thuringiensis serovar kurstaki]; 6.51 mM-1 s-1 for N-butyryl-L-homoserine lactone (pH and temperature not specified in the publication, mutant enzyme V69A) [Bacillus thuringiensis serovar kurstaki]; 7.43 mM-1 s-1 for N-butyryl-L-homoserine lactone (pH and temperature not specified in the publication, mutant enzyme V69F) [Bacillus thuringiensis serovar kurstaki]; 8.3 mM-1 s-1 for N-butyryl-L-homoserine lactone (pH and temperature not specified in the publication, mutant enzyme A206F) [Bacillus thuringiensis serovar kurstaki]; 9.88 mM-1 s-1 for N-butyryl-L-homoserine lactone (pH and temperature not specified in the publication, mutant enzyme F64W) [Bacillus thuringiensis serovar kurstaki]; 10.4 mM-1 s-1 for N-butyryl-L-homoserine lactone (pH and temperature not specified in the publication, mutant enzyme V69L) [Bacillus thuringiensis serovar kurstaki]; 13.2 mM-1 s-1 for N-decanoyl-L-homoserine lactone (pH and temperature not specified in the publication, mutant enzyme A206I) [Bacillus thuringiensis serovar kurstaki]; 14.3 mM-1 s-1 for N-decanoyl-L-homoserine lactone (pH and temperature not specified in the publication, mutant enzyme F64A) [Bacillus thuringiensis serovar kurstaki]; 20.8 mM-1 s-1 for N-decanoyl-L-homoserine lactone (pH and temperature not specified in the publication, mutant enzyme F64W/V69W/A206F) [Bacillus thuringiensis serovar kurstaki]; 21.9 mM-1 s-1 for N-butyryl-L-homoserine lactone (pH and temperature not specified in the publication, mutant enzyme F64W/A206F) [Bacillus thuringiensis serovar kurstaki]; 27 mM-1 s-1 for N-butyryl-L-homoserine lactone (pH and temperature not specified in the publication, mutant enzyme V69W) [Bacillus thuringiensis serovar kurstaki]; 31.4 mM-1 s-1 for N-butyryl-L-homoserine lactone (pH and temperature not specified in the publication, mutant enzyme V69W/A206F) [Bacillus thuringiensis serovar kurstaki]; 32.1 mM-1 s-1 for N-decanoyl-L-homoserine lactone (pH and temperature not specified in the publication, mutant enzyme F64W) [Bacillus thuringiensis serovar kurstaki]; 44.1 mM-1 s-1 for N-butyryl-L-homoserine lactone (pH and temperature not specified in the publication, mutant enzyme F64W/V69W/A206F) [Bacillus thuringiensis serovar kurstaki]; 47.7 mM-1 s-1 for N-butyryl-L-homoserine lactone (pH and temperature not specified in the publication, mutant enzyme F64W/V69W) [Bacillus thuringiensis serovar kurstaki]; 70.8 mM-1 s-1 for N-decanoyl-L-homoserine lactone (pH and temperature not specified in the publication, mutant enzyme F64W/V69W) [Bacillus thuringiensis serovar kurstaki]; 71.4 mM-1 s-1 for N-decanoyl-L-homoserine lactone (pH and temperature not specified in the publication, mutant enzyme A206V) [Bacillus thuringiensis serovar kurstaki]
kcat/KM: 75.2 mM-1 s-1 for N-decanoyl-L-homoserine lactone (pH and temperature not specified in the publication, mutant enzyme F64L) [Bacillus thuringiensis serovar kurstaki]; 94.2 mM-1 s-1 for N-decanoyl-L-homoserine lactone (pH and temperature not specified in the publication, mutant enzyme F64W/A206F) [Bacillus thuringiensis serovar kurstaki]; 96.6 mM-1 s-1 for N-decanoyl-L-homoserine lactone (pH and temperature not specified in the publication, mutant enzyme V69F) [Bacillus thuringiensis serovar kurstaki]; 125 mM-1 s-1 for N-decanoyl-L-homoserine lactone (pH and temperature not specified in the publication, mutant enzyme V69I) [Bacillus thuringiensis serovar kurstaki]; 130 mM-1 s-1 for N-decanoyl-L-homoserine lactone (pH and temperature not specified in the publication, mutant enzyme V69W/A206F) [Bacillus thuringiensis serovar kurstaki]; 133 mM-1 s-1 for N-decanoyl-L-homoserine lactone (pH and temperature not specified in the publication, mutant enzyme V69W) [Bacillus thuringiensis serovar kurstaki]; 134 mM-1 s-1 for N-decanoyl-L-homoserine lactone (pH and temperature not specified in the publication, mutant enzyme V69L) [Bacillus thuringiensis serovar kurstaki]; 141 mM-1 s-1 for N-decanoyl-L-homoserine lactone (pH and temperature not specified in the publication, mutant enzyme A206L) [Bacillus thuringiensis serovar kurstaki]; 210 mM-1 s-1 for N-decanoyl-L-homoserine lactone (pH and temperature not specified in the publication, wild-type enzyme) [Bacillus thuringiensis serovar kurstaki]; 210 mM-1 s-1 for N-decanoyl-L-homoserine lactone (pH and temperature not specified in the publication, mutant enzyme V69A) [Bacillus thuringiensis serovar kurstaki]; 248 mM-1 s-1 for N-decanoyl-L-homoserine lactone (pH and temperature not specified in the publication, mutant enzyme A206F) [Bacillus thuringiensis serovar kurstaki]; 275 mM-1 s-1 for N-decanoyl-L-homoserine lactone (pH and temperature not specified in the publication, mutant enzyme A206W) [Bacillus thuringiensis serovar kurstaki]
Variants: A206F (the ratio of kcat/Km for N-butyryl-L-homoserine lactone/N-decanoyl-L-homoserine lactone is 3.34% compared to 2.09% for wild-type enzyme) [Bacillus thuringiensis serovar kurstaki]; A206I (the ratio of kcat/Km for N-butyryl-L-homoserine lactone/N-decanoyl-L-homoserine lactone is 0.85% compared to 2.09% for wild-type enzyme) [Bacillus thuringiensis serovar kurstaki]; A206L (the ratio of kcat/Km for N-butyryl-L-homoserine lactone/N-decanoyl-L-homoserine lactone is 0.89% compared to 2.09% for wild-type enzyme) [Bacillus thuringiensis serovar kurstaki]; A206V (the ratio of kcat/Km for N-butyryl-L-homoserine lactone/N-decanoyl-L-homoserine lactone is 0.17% compared to 2.09% for wild-type enzyme) [Bacillus thuringiensis serovar kurstaki]; A206W (the ratio of kcat/Km for N-butyryl-L-homoserine lactone/N-decanoyl-L-homoserine lactone is 2.16% compared to 2.09% for wild-type enzyme) [Bacillus thuringiensis serovar kurstaki]; F64A (the ratio of kcat/Km for N-butyryl-L-homoserine lactone/N-decanoyl-L-homoserine lactone is 0.56% compared to 2.09% for wild-type enzyme) [Bacillus thuringiensis serovar kurstaki]; F64I (no activity with N-butyryl-L-homoserine lactone and N-decanoyl-L-homoserine lactone) [Bacillus thuringiensis serovar kurstaki]; F64L (the ratio of kcat/Km for N-butyryl-L-homoserine lactone/N-decanoyl-L-homoserine lactone is 1.98% compared to 2.09% for wild-type enzyme) [Bacillus thuringiensis serovar kurstaki]; F64V (no activity with N-butyryl-L-homoserine lactone and N-decanoyl-L-homoserine lactone) [Bacillus thuringiensis serovar kurstaki]; F64W (the ratio of kcat/Km for N-butyryl-L-homoserine lactone/N-decanoyl-L-homoserine lactone is 30.71% compared to 2.09% for wild-type enzyme) [Bacillus thuringiensis serovar kurstaki]; F64W/A206F (the ratio of kcat/Km for N-butyryl-L-homoserine lactone/N-decanoyl-L-homoserine lactone is 23.21% compared to 2.09% for wild-type enzyme) [Bacillus thuringiensis serovar kurstaki]; F64W/V69W (the ratio of kcat/Km for N-butyryl-L-homoserine lactone/N-decanoyl-L-homoserine lactone is 67.42% compared to 2.09% for wild-type enzyme) [Bacillus thuringiensis serovar kurstaki]; F64W/V69W/A206F (the ratio of kcat/Km for N-butyryl-L-homoserine lactone/N-decanoyl-L-homoserine lactone is 211.82% compared to 2.09% for wild-type enzyme. The mutant enzyme shows a 100fold shifted preference for N-butyryl-L-homoserine lactone) [Bacillus thuringiensis serovar kurstaki]; V69A (the ratio of kcat/Km for N-butyryl-L-homoserine lactone/N-decanoyl-L-homoserine lactone is 3.1% compared to 2.09% for wild-type enzyme) [Bacillus thuringiensis serovar kurstaki]; V69F (the ratio of kcat/Km for N-butyryl-L-homoserine lactone/N-decanoyl-L-homoserine lactone is 7.69% compared to 2.09% for wild-type enzyme) [Bacillus thuringiensis serovar kurstaki]; V69I (the ratio of kcat/Km for N-butyryl-L-homoserine lactone/N-decanoyl-L-homoserine lactone is 4.25% compared to 2.09% for wild-type enzyme) [Bacillus thuringiensis serovar kurstaki]; V69L (the ratio of kcat/Km for N-butyryl-L-homoserine lactone/N-decanoyl-L-homoserine lactone is 7.72% compared to 2.09% for wild-type enzyme) [Bacillus thuringiensis serovar kurstaki]; V69W (the ratio of kcat/Km for N-butyryl-L-homoserine lactone/N-decanoyl-L-homoserine lactone is 20.34% compared to 2.09% for wild-type enzyme) [Bacillus thuringiensis serovar kurstaki]; V69W/A206F (the ratio of kcat/Km for N-butyryl-L-homoserine lactone/N-decanoyl-L-homoserine lactone is 24.23% compared to 2.09% for wild-type enzyme) [Bacillus thuringiensis serovar kurstaki]

Mayer, C.; Romero, M.; Muras, A.; Otero, A. Aii20J, a wide-spectrum thermostable N-acylhomoserine lactonase from the marine bacterium Tenacibaculum sp. 20J, can quench AHL-mediated acid resistance in Escherichia coli (2015), Appl. Microbiol. Biotechnol., 99, 9523-9539 .
Organisms: Tenacibaculum sp. 20J
Protein: A0A0H3YS61
Subunits: x * 35000, SDS-PAGE
Molecular weight: 35000 Da (SDS-PAGE)
Thermal stability: 100 °C (10 min, the enzyme maintains its activity)
Stability: the enzyme is resistant to alpha-chymotrypsin; the enzyme is resistant to protease K
Cloning: expression in Escherichia coli BL21(DE3) plysS
Application: biotechnology (extreme temperature and pH resistance, resistance to proteases, wide substratum spectrum, and high specific activity enable the application of this QQ enzyme in a wide range of biotechnological applications); drug development (potential use of Aii20J in the control of the expression of virulence and adaptation genes in important human pathogens)
Names used: Aii20J

Mascarenhas, R.; Thomas, P.W.; Wu, C.X.; Nocek, B.P.; Hoang, Q.Q.; Liu, D.; Fast, W. Structural and biochemical characterization of AidC, a quorum-quenching lactonase with atypical selectivity (2015), Biochemistry, 54, 4342-4353 .
Organisms: Chryseobacterium sp. StRB126
Protein: aidC (I7HB71)
Substrates and products: N-3-oxooctanoyl-L-homoserine lactone + H2O -> N-3-oxooctanoyl-L-homoserine; N-butyryl-L-homoserine lactone + H2O -> N-butyryl-L-homoserine; N-decanoyl-L-homoserine lactone + H2O -> N-decanoyl-L-homoserine; N-dodecanoyl-L-homoserine lactone + H2O -> N-dodecanoyl-L-homoserine; N-heptanoyl-L-homoserine lactone + H2O -> N-heptanoyl-L-homoserine; N-hexanoyl-L-homoserine lactone + H2O -> N-hexanoyl-L-homoserine; N-octanoyl-L-homoserine lactone + H2O -> N-octanoyl-L-homoserine; N-pentanoyl-L-homoserine lactone + H2O -> N-pentanoyl-L-homoserine
Metals and ions: Zn2+ (AidC preparation contains 1.2 equiv of zinc ions per AidC monomer)
KM: 0.007 mM for N-dodecanoyl-L-homoserine lactone (pH 7.5, temperature not specified in the publication); 0.012 mM for N-decanoyl-L-homoserine lactone (pH 7.5, temperature not specified in the publication); 0.047 mM for N-heptanoyl-L-homoserine lactone (pH 7.5, temperature not specified in the publication); 0.061 mM for N-hexanoyl-L-homoserine lactone (pH 7.5, temperature not specified in the publication); 0.083 mM for N-octanoyl-L-homoserine lactone (pH 7.5, temperature not specified in the publication); 0.13 mM for N-3-oxooctanoyl-L-homoserine lactone (pH 7.5, temperature not specified in the publication); 0.13 mM for N-pentanoyl-L-homoserine lactone (pH 7.5, temperature not specified in the publication); 0.47 mM for N-butyryl-L-homoserine lactone (pH 7.5, temperature not specified in the publication)
kcat: 0.4 s-1 for N-dodecanoyl-L-homoserine lactone (pH 7.5, temperature not specified in the publication); 2-8 s-1 for N-3-oxooctanoyl-L-homoserine lactone (pH 7.5, temperature not specified in the publication); 5.2 s-1 for N-decanoyl-L-homoserine lactone (pH 7.5, temperature not specified in the publication); 39 s-1 for N-butyryl-L-homoserine lactone (pH 7.5, temperature not specified in the publication); 45 s-1 for N-octanoyl-L-homoserine lactone (pH 7.5, temperature not specified in the publication); 57 s-1 for N-pentanoyl-L-homoserine lactone (pH 7.5, temperature not specified in the publication); 59 s-1 for N-hexanoyl-L-homoserine lactone (pH 7.5, temperature not specified in the publication); 80 s-1 for N-heptanoyl-L-homoserine lactone (pH 7.5, temperature not specified in the publication)
kcat/KM: 57 mM-1 s-1 for N-dodecanoyl-L-homoserine lactone (pH 7.5, temperature not specified in the publication); 83 mM-1 s-1 for N-butyryl-L-homoserine lactone (pH 7.5, temperature not specified in the publication); 220 mM-1 s-1 for N-3-oxooctanoyl-L-homoserine lactone (pH 7.5, temperature not specified in the publication); 430 mM-1 s-1 for N-decanoyl-L-homoserine lactone (pH 7.5, temperature not specified in the publication); 440 mM-1 s-1 for N-pentanoyl-L-homoserine lactone (pH 7.5, temperature not specified in the publication); 540 mM-1 s-1 for N-octanoyl-L-homoserine lactone (pH 7.5, temperature not specified in the publication); 970 mM-1 s-1 for N-hexanoyl-L-homoserine lactone (pH 7.5, temperature not specified in the publication); 1700 mM-1 s-1 for N-heptanoyl-L-homoserine lactone (pH 7.5, temperature not specified in the publication)
Crystal structure: X-ray crystal structures ofAidC alone and with the product N-hexanoyl-L-homoserine are determined at resolutions of 1.09 and 1.67 A, respectively
Cloning: expression in Escherichia coli BL21(DE3)
Names used: AidC; quorum-quenching lactonase

Aslanli, A.; Lyagin, I.; Efremenko, E. Novel approach to quorum quenching rational design of antibacterials in combination with hexahistidine-tagged organophosphorus hydrolase (2018), Biol. Chem., 399, 869-879 .
Organisms: Escherichia coli
Substrates and products: N-(3-hydroxyoctanoyl)-DL-homoserine lactone + H2O -> N-(3-hydroxyoctanoyl)-L-homoserine; N-(3-oxododecanoyl)-L-homoserine lactone + H2O -> N-(3-oxododecanoyl)-L-homoserine; N-butanoyl-DL-homoserine lactone + H2O -> N-butanoyl-DL-homoserine
Inhibitors (-): amoxicillin; cefepim; cefoxitin; ceftriaxon (slight inhibition); Imipenem (slight inhibition); meropenem (slight inhibition); N-acyl homoserine lactones (AHLs) are quorum sensing signal molecules used by most Gram-negative pathogenic bacteria. Recombinant His6-tagged organophosphorus hydrolase (His6-OPH) shows lactonase activity towards AHLs. Molecular docking of antibiotics (beta-lactam antibiotics (cefoxitin, ceftriaxon, cefepim, oxacillin, amoxicillin, meropenem, and imipenem) and AHLs to a dimer of His6-OPH. Cefoxitin, oxacillin, and amoxicillin block the entrance to the active center of the enzyme in a similar way and in the same degree. Meropenem, imipenem, and ceftriaxon) cause the least degree of active center blockage. Possible additional interaction of meropenem and ceftriaxon with Arg356, His24, His25, His26, His27, His28, and His29 (in the former case) or His57 (in the latter one) is observed, which do not participate in binding of other antibiotics. Analysis of minimum of potential energy during electrostatic and hydrophobic interactions, and hydrogen bonding between ligand (antibiotic) and receptor (enzyme) at different pH values; Oxacillin
KM: antibiotics binding kinetics at pH 7.5 and pH 10.5, overview. Kinetic analysis of the AHL lactonase activity of His6-OPH and its enzyme-polyelectrolyte complex (EPC) in the presence of antibiotics; 0.101 mM for N-(3-oxododecanoyl)-L-homoserine lactone (pH 8.0, 22°C, recombinant enzyme); 0.224 mM for N-(3-hydroxyoctanoyl)-DL-homoserine lactone (pH 8.0, 22°C, recombinant enzyme); 0.413 mM for N-butanoyl-DL-homoserine lactone (pH 8.0, 22°C, recombinant enzyme)
Function: physiological function (the enzyme is involved in quorum sensing (QS), one of the main mechanisms of antibiotic resistance development in bacterial populations. QS is a pathway of bacterial cell-to-cell communication allowing the highly concentrated cell populations to self-regulate gene expression, this mechanism is usable by both gram-positive and gram-negative bacteria as a strategy for survival. Enzymes capable of hydrolyzing AHLs can be classified into two basic groups: 1. lactonases eliminating an ester bond of lactones, and thus opening the lactone ring, and 2. acylases hydrolyzing an amide bond between the lactone ring and the acyl chain, and thus producing homoserine lactone and fatty acids. Recombinant His6-tagged organophosphorus hydrolase (His6-OPH) shows lactonase activity towards AHLs)
Variants: an approach to quorum quenching, rational design of antibacterials in combination with hexahistidine-tagged organophosphorus hydrolase
pH optimum: 8 (assay at)
Temperature optimum: 22 °C (assay at room temperature)
Cloning: recombinant expression in Escherichia coli strain SG13009(pREP4)
Names used: AHL lactonase; organophosphorus hydrolase

Del Giudice, I.; Coppolecchia, R.; Merone, L.; Porzio, E.; Carusone, T.M.; Mandrich, L.; Worek, F.; Manco, G. An efficient thermostable organophosphate hydrolase and its application in pesticide decontamination (2016), Biotechnol. Bioeng., 113, 724-734 .
Organisms: Saccharolobus solfataricus
Protein: php (Q97VT7) (i.e. Sulfolobus solfataricus)
Natural substrates and products: an N-acyl-L-homoserine lactone + H2O -> an N-acyl-L-homoserine; the phosphotriesterase-like lactonase enzyme is bifunctional showing lactonase (EC 3.1.1.81) and phosphotriesterase (EC 3.1.8.1) activities
Substrates and products: 5-thiobutyl butyrolactone + H2O -> ? (TBBL); the enzyme has activity on acyl-homoserine lactones and 5-thiobutyl butyrolactone (TBBL). Substrate docking analysis. The C258 residue in the active site is involved in an interaction with the oxygen atom from the amide in the lactone analogue. C258 residue might have a key role in the lactone hydrolysis mechanism
Metals and ions: Co2+ (activates, required); the enzyme has a binuclear metal-centre. The activity depends on the presence of divalent metal cations, the highest activity is observed with Co2+. The binuclear centre is used to activate a bridging water molecule to a hydroxide ion and the substrate for nucleophilic attack by polarizing the phosphoryl-oxygen bond. The nucleophilic bridging hydroxide ion attacks the electrophilic centre (phosphorus or carbon) via a SN2 mechanism, forming transition states that bridge the two metals
KM: kinetic analysis of lactonase activity
Function: evolution (enzyme SsoPox belongs to the phosphotriesterase-like lactonase (PLL) family of enzymes, to the PLL-A subfamily, a group of lactonases showing a preference for acyl-homoserine lactones. SsoPox shares only about 30% sequence identity with phosphotriesterases (PTEs) but all amino acids coordinating the binuclear metal-centre are conserved. The coexistence of lactonase and phosphotriesterase activities has been already reported for many members of PLL family); physiological function (SsoPox is a thermostable phosphotriesterase-like lactonase (PLL) that hydrolyses lactones (primary activity) and, at a lower rate, neurotoxic organophosphorus compounds (promiscuous activity))
Variants: C258L/I261F/W263A (site-directed mutagenesis, the mutant is not able to hydrolyze C8-HSL or C10-HSL and its paraoxonase activity is 3fold higher than the lactonase activity on 5-thiobutyl butyrolactone, as opposed to the wild-type paraoxonase activity which is 760fold lower than the lactonase activity. The combination of C258L, I261F, and W263A mutations in the SsoPox triple mutant improves the hydrolytic specific activity in terms of kcat/KM toward paraoxon 12fold, the kcat 294fold compared to wild-type SsoPox, while the KM value increases); evolution of a lactonase into a phosphotriesterase, semi-rational engineering approach is used to design an efficient and thermostable organophosphate hydrolase, starting from enzyme SsoPox from Sulfolobus solfataricus as a lactonase scaffold. In particular, by in vitro evolution of the SsoPox ancillary promiscuous activity, the triple mutant C258L/I261F/W263A is obtained which, retaining its inherent stability, shows an enhancement of its hydrolytic activity on paraoxon up to 300fold. The mutant is tested in formulations of different solvents (methanol or ethanol) or detergents (SDS or a commercial soap) for the cleaning of pesticide-contaminated surfaces. Construction of a chimeric gene ssopox-pte by insertion of 16 conserved residues of pte gene in the ssopox sequence. Recombination by DNA StEP between ssopox-pte chimera and ssopox gene; W263F (site-directed mutagenesis, the W263 residue is previously demonstrated to be involved in the formation of an hydrophobic channel for the substrate leaving group, the mutant enzyme shows decreased lactonase activity compared to the wild-type)
Cloning: gene ssopox and gene ssopox-pte, sequence comparisons, recombinant expression of wild-type, point mutation, and chimeric mutant enzymes in Escherichia coli strains TOP10 and BL21(DE3)
Names used: lactonase/phosphotriesterase; phosphotriesterase-like lactonase; PHP; PLL; SsoPox